Ortholog: PII interaction protein X
KEGG ortholog K14518
Symbol: pipX

[Functional classification]
KEGG Orthology (KO) > Not Included in Pathway or Brite > Unclassified: metabolism > Energy metabolism

[References]
Espinosa J et al. Interaction network in cyanobacterial nitrogen regulation: PipX, a protein that interacts in a 2-oxoglutarate dependent manner with PII and NtcA. Mol Microbiol 61:457-69 (2006) PMID:16796668
